MXI1 (Homo sapiens): relations recorded in Comparative Toxicogenomics Database
Pathway Commons computed the links between genes from records about chemicals. Many just mean that two genes share a chemical or a treatment in the cited papers.

MXI1 has its expression controlled by PIK3CA [PMID 20453058].
MXI1 has its state changed by AQP7 [PMID 11972053, 32406909]; AQP9 [PMID 11972053, 19341753, 32406909]; AS3MT [PMID 28537708, 32406909]; CTSL [PMID 23968587, 32406909]; GSTO1 [PMID 16930657, 32406909]; PNP [PMID 12928150, 19248796, 32406909]; SLCO1B1 [PMID 16479312, 32406909].
MXI1 is affected by (-)-demecolcine [PMID 23649840]; 14-Deoxy-11,12-didehydroandrographolide [PMID 22101062]; 2-deoxy-D-glucose [PMID 33770205]; 5-aza-2'-deoxycytidine [PMID 23300844]; CGP 52608 [PMID 28238834]; acrolein [PMID 32699268]; adefovir pivoxil [PMID 25596134]; all-trans-retinoic acid [PMID 16054129]; alpha-pinene [PMID 32699268]; aristolochic acid A [PMID 33212167]; arsenite(3-) [PMID 32406909]; benzo[a]pyrene diol epoxide I [PMID 20018196]; bisphenol A [PMID 25047013, 29275510, 30816183, 31601247, 32528016, 34947998]; bleomycin A2 [PMID 33770205]; cadmium dichloride [PMID 33770205]; chloroacetaldehyde [PMID 25596134]; cidofovir anhydrous [PMID 25596134]; cisplatin [PMID 23300844, 25596134, 27392435]; clodronic acid [PMID 25596134]; cobalt dichloride [PMID 19376846]; copper(II) oxide [PMID 22077320]; copper(II) sulfate [PMID 19549813]; coumestrol [PMID 19167446]; cyclosporin A [PMID 20106945, 25562108]; dexamethasone [PMID 25047013].
MXI1 is affected by dioxygen [PMID 20880076, 25596134, 26516004]; ethyl methanesulfonate [PMID 23649840]; formaldehyde [PMID 23649840]; fulvestrant [PMID 31601247]; gemcitabine [PMID 17039268]; geraniol [PMID 27683099]; hydroxyurea [PMID 33770205]; ifosfamide [PMID 25596134]; methylarsonous acid [PMID 23487506]; nickel dichloride [PMID 17312168, 21455298]; niclosamide [PMID 36318118]; ozone [PMID 32699268]; quercetin [PMID 21632981]; rigosertib [PMID 22351695]; silicon dioxide [PMID 25895662]; sodium arsenite [PMID 19822182, 29301061, 34032870]; sunitinib [PMID 31533062]; trichostatin A [PMID 24935251, 28542535]; urethane [PMID 28818685]; valproic acid [PMID 22083351, 23179753, 24935251, 25979313]; volatile organic compound [PMID 32699268].
MXI1 is in a complex with G3BP1; RORA.